# Phenylalanyl-tRNA synthetase alpha chain (pheS, b1714, UniProt P08312); also called Phenylalanine--tRNA ligase alpha chain, PheRS

Organism: Escherichia coli K-12 MG1655
EC: 6.1.1.20
Location: Cytoplasm
General function: Involved in nucleotide binding
Specific function: ATP + L-phenylalanine + tRNA(Phe) = AMP + diphosphate + L-phenylalanyl-tRNA(Phe)

## Reactions
Adenosine triphosphate + L-Phenylalanine + tRNA(Phe) <=> Adenosine monophosphate + L-Phenylalanyl-tRNA(Phe) + Pyrophosphate
Adenosine triphosphate + L-Phenylalanine + tRNA(Phe) <=> Adenosine monophosphate + Pyrophosphate + L-Phenylalanyl-tRNA(Phe)
L-Phenylalanine + Adenosine triphosphate + Hydrogen ion + tRNA(Phe) => Adenosine monophosphate + Pyrophosphate + L-phenylalanyl-tRNA(Phe)
Adenosine triphosphate + L-Phenylalanine + tRNA(Phe) => Adenosine monophosphate + Pyrophosphate + L-phenylalanyl-tRNA(Phe)

## Metabolites
Adenosine monophosphate; Adenosine triphosphate; Hydrogen ion; L-Phenylalanine; Pyrophosphate

## Gene Ontology
Component: cell part; cytoplasm; intracellular part
Function: adenyl nucleotide binding; adenyl ribonucleotide binding; aminoacyl-tRNA ligase activity; ATP binding; binding; catalytic activity; ligase activity; ligase activity, forming aminoacyl-tRNA and related compounds; ligase activity, forming carbon-oxygen bonds; nucleic acid binding; nucleoside binding; nucleotide binding; phenylalanine-tRNA ligase activity; purine nucleoside binding; RNA binding; tRNA binding
Process: biosynthetic process; cellular macromolecule biosynthetic process; cellular macromolecule metabolic process; macromolecule biosynthetic process; macromolecule metabolic process; metabolic process; ncRNA metabolic process; phenylalanyl-tRNA aminoacylation; RNA metabolic process; translation; tRNA aminoacylation; tRNA aminoacylation for protein translation; tRNA metabolic process

## References
PMID 9097039, PMID 9278503, PMID 6317865, PMID 16738553, PMID 1942071, PMID 1537809, PMID 1959653, PMID 2991205